Decrease, Acyl-CoA dehydrogenases
Key event 1834, AOP-Wiki

Level of organisation: Molecular
Upstream events: Increase, Glucocorticoid receptor activation
Downstream events: Decreased, Mitochondrial Fatty Acid Beta Oxidation

Part of:
- Glucocorticoid Receptor activation leading to hepatic steatosis (AOP 318, as key event)